gamma-TuSCs (gamma -Tubulin Small Complexes)
Signalling relations curated in SPIKE. Organism: Homo sapiens.

Complex with members: 
Downstream: gamma-TuSCs activates (+) Microtubules by physical interaction, acting on Tubulin alpha [Hubert 2011, PMID 21951856]